DBF20 (SGD:S000006315)
GO-CAM causal activity model. Organism: Saccharomyces cerevisiae S288C.

Annotated activities:
- DBF20 acts in mitotic cytokinesis [genetic interaction: PMID 12937277]
- DBF20 acts in regulation of mRNA catabolic process [mutant phenotype: PMID 22196726]
- DBF20 acts in exit from mitosis [genetic interaction: PMID 1916278]
- DBF20 acts in division septum assembly [mutant phenotype: PMID 17005296]
- DBF20 has protein serine/threonine kinase activity [direct assay: PMID 8131744]
Other statements:
- DBF20 (located in cellular bud neck) [direct assay: PMID 12937277]
- DBF20 (located in cytoplasm) [high throughput direct assay: PMID 14562095]
- DBF20 (located in spindle pole body) [direct assay: PMID 12937277]